Peptidoglycan Biosynthesis in Pseudomonas putida KT2440
Subsystem of iJN746, a genome-scale metabolic model of Pseudomonas putida KT2440. It holds 7 reactions and 7 genes.

reaction | equation | compartment | EC | gene rule | PMID
ALAALAr: D-alanine-D-alanine ligase (reversible) | 2 D-Alanine + ATP ⇌ ADP + D-Alanyl-D-alanine + H+ + Phosphate | cytosol | 6.3.2.4 | ddlA [PP_4346] or ddl [PP_1339] | -
UGMDDS: UDP-N-acetylmuramoyl-L-alanyl-D-glutamyl-meso-2,6-diaminopimeloyl-D-alanyl-D-alanine synthetase | D-Alanyl-D-alanine + ATP + UDP-N-acetylmuramoyl-L-alanyl-D-gamma-glutamyl-meso-2,6-diaminopimelate → ADP + H+ + Phosphate + UDP-N-acetylmuramoyl-L-alanyl-D-glutamyl-meso-2,6-diaminopimeloyl-D-alanyl-D-alanine | cytosol | 6.3.2.10 | murF [PP_1333] | -
PAPPT3: Phospho-N-acetylmuramoyl-pentapeptide-transferase (meso-2,6-diaminopimelate) | Undecaprenyl phosphate + UDP-N-acetylmuramoyl-L-alanyl-D-glutamyl-meso-2,6-diaminopimeloyl-D-alanyl-D-alanine → Undecaprenyl-diphospho-N-acetylmuramoyl-L-alanyl-D-glutamyl-meso-2,6-diaminopimeloyl-D-alanyl-D-alanine + UMP | cytosol | 2.7.8.13 | mraY [PP_1334] | -
UAGPT3: UDP-N-acetylglucosamine-N-acetylmuramyl-(pentapeptide)pyrophosphoryl-undecaprenol N-acetylglucosamine transferase | UDP-N-acetyl-D-glucosamine + Undecaprenyl-diphospho-N-acetylmuramoyl-L-alanyl-D-glutamyl-meso-2,6-diaminopimeloyl-D-alanyl-D-alanine → H+ + Undecaprenyl-diphospho-N-acetylmuramoyl-(N-acetylglucosamine)-L-ala-D-glu-meso-2,6-diaminopimeloyl-D-ala-D-ala + UDP | cytosol | 2.4.1.227 | murG [PP_1337] | -
PPTGS_KT: PPTGS KT | Undecaprenyl-diphospho-N-acetylmuramoyl-(N-acetylglucosamine)-L-ala-D-glu-meso-2,6-diaminopimeloyl-D-ala-D-ala → H+ + Peptidoglycan subunit of P.putida KT2440 + Undecaprenyl diphosphate | cytosol | - | - | -
UDCPDP: Undecaprenyl-diphosphatase | H2O + Undecaprenyl diphosphate → H+ + Phosphate + Undecaprenyl phosphate | cytosol | - | uppP [PP_2862] | -
UAAGDS: UDP-N-acetylmuramoyl-L-alanyl-D-glutamyl-meso-2,6-diaminopimelate synthetase | Meso-2,6-Diaminoheptanedioate + ATP + UDP-N-acetylmuramoyl-L-alanyl-D-glutamate → ADP + H+ + Phosphate + UDP-N-acetylmuramoyl-L-alanyl-D-gamma-glutamyl-meso-2,6-diaminopimelate | cytosol | 6.3.2.13 | murE [PP_1332] | -